Compound: 3-Carboxy-2-hydroxymuconate semialdehyde
KEGG compound C04480

Properties
  Formula: C7H6O6
  Exact mass: 186.0164
  Mol weight: 186.12

Reactions
  2,3-Dihydroxybenzoate + Oxygen <=> 3-Carboxy-2-hydroxymuconate semialdehyde (R01507, EC 1.13.11.14)
  2-Hydroxymuconate semialdehyde + CO2 <=> 3-Carboxy-2-hydroxymuconate semialdehyde (R02763, EC 4.1.1.-)

Pathways
  Benzoate degradation (map00362)
  Microbial metabolism in diverse environments (map01120)

Cross-references
  PubChem: 7100
  ChEBI: 18003
  J-GLOBAL: J2.371.231H
